RHEA:81239: 2-(methylaminoethyl)phosphonate oxidase

Enzyme classification: EC 1.5.3.27, 2-(methylaminoethyl)phosphonate oxidase
Equation: 2-(methylaminoethyl)phosphonate + O2 + H2O = phosphonoacetaldehyde + methylamine + H2O2
Left side:
- 2-(methylaminoethyl)phosphonate [2-(methylaminoethyl)phosphonate zwitterion]: CHEBI:231835; formula C3H10NO3P, charge 0; SMILES C[NH2+]CCP(=O)([O-])O
- O2 [dioxygen]: CHEBI:15379; formula O2, charge 0; SMILES O=O
- H2O [water]: CHEBI:15377; formula H2O, charge 0; SMILES O
Right side:
- phosphonoacetaldehyde [phosphonoacetaldehyde(1−)]: CHEBI:58383; formula C2H4O4P, charge -1; SMILES O=CCP(=O)([O-])O
- methylamine [methylammonium]: CHEBI:59338; formula CH6N, charge 1; SMILES C[NH3+]
- H2O2 [hydrogen peroxide]: CHEBI:16240; formula H2O2, charge 0; SMILES OO
Reaction SMILES (left to right): C[NH2+]CCP(=O)([O-])O.O=O.[H]O[H]>>[H]C(=O)CP(=O)([O-])O.C[NH3+].[H]OO[H]
Status: approved, chemically balanced.
Cross-references: MetaCyc RXN-24535; KEGG R13384
Specific form of: 2-(methylaminoethyl)phosphonate + A + H2O = phosphonoacetaldehyde + methylamine + AH2 (RHEA:82003)

Enzymes curated in Swiss-Prot (2 proteins, 2 organisms):
- Acinetobacter baumannii: pbfD, 2-(methylaminoethyl)phosphonate oxidase (P0DY72; physiological direction left-to-right; experimental; PMID:37876809)
- Mariniblastus fucicola: pbfD, 2-(methylaminoethyl)phosphonate oxidase (A0A5B9PNB8; physiological direction left-to-right; experimental; PMID:37876809)

Literature: PMID:37876809
